# mitochondrial matrix side
Organism: Homo sapiens
Source: Membranome, side

Members (57):
ADCK5, ANTKMT, COA1, COA3, COQ8A, COX11, COX16, COX4I1, COX4I2, COX6A1, COX6A2, COX6C, COX7A1, COX7A2, COX7A2L, COX7B, COX7B2, COX7C, COX8A, COX8C, DHODH, DNAJC30, HTRA2, IMMP2L, IMMT, MCUR1, MICOS13, MICU1, MICU2, MICU3, MTLN, MTNAP1, NDUFA13, NDUFA4, NDUFA4L2, NDUFB3, NDUFB4, NDUFB5, NDUFB6, PISD, SCO1, SCO2, SMDT1, SMIM20, TIMM21, TIMM29, TIMM50, UQCC3, UQCC4, UQCC5
UQCC6, UQCR10, UQCR11, UQCRFS1, UQCRFS1P1, UQCRQ, YME1L1